Pathway figure: The signal transduction pathway activated by PND in PC12 cells.The proposed PND-activated cAMP-Epac1-Erk-CREB pathway is shown in the red arrow-connected cascade
Paper: Molecular mechanism of panaxydol on promoting axonal growth in PC12 cells. Wei-Peng Li, et al. Neural Regen Res. 2018 Nov;13(11):1927-1936. PMC6183029, F7

Caption: Schematic representation of the signal transduction pathway activated by PND in PC12 cells.The proposed PND-activated cAMP-Epac1-Erk-CREB pathway is shown in the red arrow-connected cascade. It remains unknown if PND directly activates PACAP receptor or adenylyl cyclase (shown in dash arrows). Rap1 and B-Raf were not examined in this study and so are shown in dashed arrows. NGF binds to Trk receptors that activate a downstream Erk1/2 pathway to induce neurite outgrowth. Forskolin directly activates adenylyl cyclase to induce PKA-dependent Erk1/2 phosphorylation. SU5416: Trk inhibitor; SQ22536: adenylyl cyclase inhibitor; Rp-cAMPS: cAMP analog; H89: PKA inhibitor; U0126: MAP kinase inhibitor. PND: Panaxydol; cAMP: cyclic adenosine 3′,5′-monophosphate; CREB: cAMP response element binding protein; Epac1: exchange protein directly activated by cAMP 1; Erk: extracellular signal-regulated kinase; MAPK: mitogen-activated protein kinase; PACAP: pituitary adenylate cyclase-activating polypeptide; PKA: protein kinase A; NGF: nerve growth factor.
